Benzoyl acetyl-CoA (cpd04390) in ModelSEED biochemistry

formula C30H38N7O18P3S, charge -4, mass 910.0; SMILES CC(C)(COP(=O)([O-])OP(=O)([O-])OC[C@H]1O[C@@H](n2cnc3c(N)ncnc32)[C@H](O)[C@@H]1OP(=O)([O-])[O-])[C@@H](O)C(=O)NCCC(=O)NCCSC(=O)CC(=O)c1ccccc1; InChIKey NHDPIYICCBKNNJ-FUEUKBNZSA-J

Synonyms: 3-keto-3-phenylpropionyl-CoA; 3-oxo-3-phenylpropanoyl-CoA; 3-oxo-3-phenylpropionyl-CoA; 3-oxo-3-phenylpropionyl-coenzyme A; Benzoyl acetyl coenzyme A; benzoyl-acetyl-CoA; beta-oxophenyl-propionyl-CoA; oxocinnamoyl-CoA

KEGG C07118; MetaCyc CPD-514

Formed in:
- ATP + CoA + Benzoyl acetate <=> PPi + AMP + Benzoyl acetyl-CoA (rxn03752, EC 6.2.1.-)
- NAD + Hydroxycinnamoyl-CoA <=> NADH + H+ + Benzoyl acetyl-CoA (rxn20692)
- NADP + Hydroxycinnamoyl-CoA <=> NADPH + H+ + Benzoyl acetyl-CoA (rxn23758)
- ATP + CoA + Benzoyl acetate => ADP + PPi + AMP + Benzoyl acetyl-CoA (rxn31703, EC 6.2.1.-)
- C07118 [outside] <=> Benzoyl acetyl-CoA [inside] (rxn33424)
Consumed in:
- CoA + Benzoyl acetyl-CoA <=> Acetyl-CoA + Benzoyl-CoA (rxn03796, EC 2.3.1.-, 2.3.1.16)